Pathway: 1,6-anhydro-N-acetylmuramate degradation
Organism: Vibrio atlanticus (strain LGP32) (Vibrio splendidus (strain Mel32))

Class: Amino-sugar metabolism

Member: N-acetylmuramic acid 6-phosphate etherase, gene murQ (VS_0544), UniProt B7VJM5, EC 4.2.1.126
  N-acetyl-D-muramate 6-phosphate + H2O = N-acetyl-D-glucosamine 6-phosphate + (R)-lactate [RHEA:26410]
  Evidence for the pathway: by sequence model
